MNXR133960: reaction in the MetaNetX namespace

Reaction: N-Succinyl-D-glutamate (MNXM164965) = N-succinyl-L-glutamate (MNXM1757)
Not balanced or not checked.
Compounds:
- N-Succinyl-D-glutamate (MNXM164965; sabiorkM:24583)
- N-succinyl-L-glutamate (MNXM1757; chebi:58763), C9H10NO7, charge -3, SMILES O=C([O-])CCC(=O)N[C@@H](CCC(=O)[O-])C(=O)[O-]
EC numbers: 5.1.1

The same reaction in each source database:
- SABIO-RK 9745: N2-Succinyl-L-glutamate = N-Succinyl-D-glutamate
